Lipopolysaccharide metabolism in Salmonella choleraesuis (strain SC-B67)

Class: Bacterial outer membrane biogenesis

Member: Lipopolysaccharide core heptose(II)-phosphate phosphatase, gene ais (SCH_2298), UniProt Q57M58, EC 3.1.3.-
  Location: Periplasm
  Function: Catalyzes the dephosphorylation of heptose(II) of the outer membrane lipopolysaccharide core.
  Evidence for the pathway: by sequence model
